Organism: Mus musculus
Source: PhosphoSitePlus regulatory sites

Modified sites with a known effect (1):
- K55 acetylation: MKMVAAAkYARAERE | domain ATP-synt | function: enzymatic activity, inhibited | note: K-55 site exhibited decreased enzymatic activity and ATP synthesis after irradiation | PMID 36160705

Protein: Atp5f1c (ATP synthase F1 subunit gamma)
Protein type: EC 3.6.3.14; Energy Metabolism - oxidative phosphorylation; Hydrolase; Mitochondrial
UniProt: Q91VR2
